Relations of Homo sapiens PLPP2 in HumanCyc, through Pathway Commons
Pathway Commons derived these pairs by rule from the database's reactions. Any PMIDs belong to those reactions, and may not test the pair.

PLPP2 catalyses a step that follows the step catalysed by GPLD1; NAPEPLD [PMID 16527816]; PLD1 [PMID 20359546]; PLD2 [PMID 3135804, 9395408, 9582313, 11182251]; PLD3; PLD4; PLD6.
PLPP2 catalyses a step that precedes the step catalysed by CEPT1 [PMID 10191259]; DAGLA [PMID 14610053]; DAGLB [PMID 14610053]; LIPE [PMID 8812477]; SELENOI [PMID 17132865].